L-histidine biosynthesis in Clostridium botulinum (strain Langeland / NCTC 10281 / Type F)

Class: Amino-acid biosynthesis

Sub-pathway: L-histidine from 5-phospho-alpha-D-ribose 1-diphosphate
Step 1 of 9: ATP phosphoribosyltransferase, gene hisG (CLI_1648), UniProt A7GDQ1, EC 2.4.2.17
  1-(5-phospho-beta-D-ribosyl)-ATP + diphosphate = 5-phospho-alpha-D-ribose 1-diphosphate + ATP [RHEA:18473]
  Location: Cytoplasm
  Function: Catalyzes the condensation of ATP and 5-phosphoribose 1-diphosphate to form N'-(5'-phosphoribosyl)-ATP (PR-ATP). Has a crucial role in the pathway because the rate of histidine biosynthesis seems to be controlled primarily by regulation of HisG enzymatic activity.
  Evidence for the pathway: by sequence model
Step 1 of 9: ATP phosphoribosyltransferase regulatory subunit, gene hisZ (CLI_1647), UniProt A7GDQ0
  Location: Cytoplasm
  Function: Required for the first step of histidine biosynthesis. May allow the feedback regulation of ATP phosphoribosyltransferase activity by histidine.
  Evidence for the pathway: by sequence model
Step 4 of 9: 1-(5-phosphoribosyl)-5-[(5-phosphoribosylamino)methylideneamino] imidazole-4-carboxamide isomerase, gene hisA (CLI_1652), UniProt A7GDQ5, EC 5.3.1.16
  1-(5-phospho-beta-D-ribosyl)-5-[(5-phospho-beta-D-ribosylamino)methylideneamino]imidazole-4-carboxamide = 5-[(5-phospho-1-deoxy-D-ribulos-1-ylimino)methylamino]-1-(5-phospho-beta-D-ribosyl)imidazole-4-carboxamide [RHEA:15469]
  Location: Cytoplasm
  Evidence for the pathway: by sequence model
Step 5 of 9: Imidazole glycerol phosphate synthase subunit HisF, gene hisF (CLI_1654), UniProt A7GDQ7, EC 4.3.2.10
  5-[(5-phospho-1-deoxy-D-ribulos-1-ylimino)methylamino]-1-(5-phospho-beta-D-ribosyl)imidazole-4-carboxamide + L-glutamine = D-erythro-1-(imidazol-4-yl)glycerol 3-phosphate + 5-amino-1-(5-phospho-beta-D-ribosyl)imidazole-4-carboxamide + L-glutamate + H(+) [RHEA:24793]
  Location: Cytoplasm
  Evidence for the pathway: by sequence model
Step 6 of 9: Imidazoleglycerol-phosphate dehydratase, gene hisB (CLI_1650), UniProt A7GDQ3, EC 4.2.1.19
  D-erythro-1-(imidazol-4-yl)glycerol 3-phosphate = 3-(imidazol-4-yl)-2-oxopropyl phosphate + H2O [RHEA:11040]
  Location: Cytoplasm
  Evidence for the pathway: by sequence model
Step 7 of 9: Histidinol-phosphate aminotransferase, gene hisC (CLI_1653), UniProt A7GDQ6, EC 2.6.1.9
  L-histidinol phosphate + 2-oxoglutarate = 3-(imidazol-4-yl)-2-oxopropyl phosphate + L-glutamate [RHEA:23744]
  Cofactors: pyridoxal 5'-phosphate
  Evidence for the pathway: by sequence model
